Crocus sativus extract affects the cell cycle by blocking the G2 and S phase via p53 and CyclinB-cdk2 proteins
Saffron: The Golden Spice with Therapeutic Properties on Digestive Diseases. Hassan Ashktorab, et al. Nutrients. 2019 May;11(5):943. PMC6567082, F1

Crocus sativus extract affects the cell cycle by blocking the G2 and S phase via p53 and CyclinB-cdk2 proteins. Cancer cells with p53 loss of function have a dysfunctional G1/S checkpoint whereas the G2/M checkpoint may still be functional. When cells are exposed to saffron extract, it causes G1/S arrest via activation of the p53 pathway while G2/M arrest by inhibiting CyclinB−cdk2 (cyclin-dependent kinases), provoking apoptosis of cancer cells. p53 also leads to increasing the Bax and decreasing Bcl2 expression which leads to morphological changes that contributes to apoptosis.

Candidate Homo sapiens genes, from OCR of the figure and alias matching: CDC25A, CDC25B, CDC25C, BCL2, BAX
